sn-glycerol 3-phosphate(2-) (Homo sapiens): relations recorded in HumanCyc
Pathway Commons derived these pairs by rule from the database's reactions. Any PMIDs belong to those reactions, and may not test the pair.

sn-glycerol 3-phosphate(2-) is produced from (2R)-CDP-glycerol(2-); 1-(sn-glycero-3-O-phosphonato)-1D-myo-inositol [PMID 10760272, 12576545, 16472945]; an sn-glycerol 3-phosphate.